MNXR207079: reaction in the MetaNetX namespace

Reaction: NADH (MNXM10) + 2-methylpropanoate (MNXM1137660) + CO2 (MNXM13) + H(+) (MNXM1) = 3-methyl-2-oxobutanoate (MNXM732866) + NAD(+) (MNXM8) + H2O (WATER)
Mass and charge balanced.

The same reaction in each source database:
- VMH VAL_ST: Water + Nicotinamide adenine dinucleotide + 3-methyl-2-oxobutanoate => h + Nicotinamide adenine dinucleotide - reduced + Carbon dioxide + Isobutyrate, 2-Methylpropanoate
